MNXR138593: L-methionine-R-sulfoxide exchange

Reaction: L-methionine (R)-S-oxide (MNXM2245) [side 1] = L-methionine (R)-S-oxide (MNXM2245) [side 2]
Mass and charge balanced. Transport between compartments.
Compounds:
- L-methionine (R)-S-oxide (MNXM2245; chebi:58773), C5H11NO3S, charge 0, SMILES C[S@@](=O)CC[C@H]([NH3+])C(=O)[O-]

The same reaction in each source database:
- BiGG EX_metsox_R__L_e (L-methionine-R-sulfoxide exchange): L-methionine-R-sulfoxide [model boundary] = L-methionine-R-sulfoxide [extracellular]
- BiGG METSOX2tex (L-methionine R-oxide diffusion (extracellular)): L-methionine-R-sulfoxide [periplasm] = L-methionine-R-sulfoxide [extracellular]
- ModelSEED rxn08917 (L-methionine R-oxide diffusion (extracellular); L-methionine R-oxide diffusion; METSOX2tex): L-methionine-R-sulfoxide [inside] = L-methionine-R-sulfoxide [outside]
